3-(3-chloro-4-methylphenyl)-1-methylurea (cpd39186) in ModelSEED biochemistry

formula C9H11ClN2O, charge 0; SMILES CNC(=O)Nc1ccc(C)c(Cl)c1; InChIKey GUMFWXBSFOHZDC-UHFFFAOYSA-N

Synonyms: N'-(3-chloro-4-methylphenyl)-N-methylurea; chlorotoluron-monodemethyl

MetaCyc CPD-23274; ChEBI 157701

Formed in:
- O2 + 2 H+ + Chlorotoluron + 2 reduced [2Fe-2S]-[ferredoxin] <=> H2O + Formaldehyde + 3-(3-chloro-4-methylphenyl)-1-methylurea + 2 oxidized [2Fe-2S]-[ferredoxin] (rxn55944)
- O2 + 2 H+ + Chlorotoluron + 2 Reduced-ferredoxins <=> H2O + Formaldehyde + 2 Oxidized-ferredoxins + 3-(3-chloro-4-methylphenyl)-1-methylurea (rxn59614)